Pathway figure: Cartoon depicting Intracellular Ca2+ signalling network
Paper: Altered Ca2+ homeostasis in polymorphonuclear leukocytes from chronic myeloid leukaemia patients. Chetana M Revankar, et al. Mol Cancer. 2006;5:65-65. PMC1687200, F6
Text mining of the figure suggests these Homo sapiens genes: ACTA1, PRKCH, ACTG1, PRKCE, ACTA2, ACTB, ACTG2, PRKD3, PRKCI, PRKCA, PRKCB, PRKCD, PRKCG, PLCB2, PRKCZ, ACTC1, PRKCQ

Caption: Cartoon depicting Intracellular Ca2+ signalling network. Binding of ligand to the seven transmembrane domain receptors activates release of calcium from intracellular stores through IP3 signalling pathway or ryanodine receptors and also initiates influx of calcium through various channels. Increase in Ca2+ results in various cellular responses.
